RHEA:21552: beta-galactoside alpha-(2,6)-sialyltransferase

Enzyme classification: EC 2.4.3.1, beta-galactoside alpha-(2,6)-sialyltransferase
Equation: a beta-D-Gal-(1->4)-beta-D-Glc-(1<->1)-Cer(d18:1(4E)) + CMP-N-acetyl-beta-neuraminate = N-acetyl-alpha-neuraminyl-(2->6)-beta-D-galactosyl-(1->4)-beta-D-glucosyl-(1<->1)-ceramide + CMP + H(+)
Left side:
- a beta-D-Gal-(1->4)-beta-D-Glc-(1<->1)-Cer(d18:1(4E)) [β-D-galactosyl-(1→4)-β-D-glucosyl-(1↔1)-N-acylsphingosine]: CHEBI:17950; formula C31H56NO13R, charge 0; SMILES *C(=O)N[C@@H](CO[C@@H]1O[C@H](CO)[C@@H](O[C@@H]2O[C@H](CO)[C@H](O)[C@H](O)[C@H]2O)[C@H](O)[C@H]1O)[C@H](O)/C=C/CCCCCCCCCCCCC
- CMP-N-acetyl-beta-neuraminate [CMP-N-acetyl-β-neuraminate(2−)]: CHEBI:57812; formula C20H29N4O16P, charge -2; SMILES CC(=O)N[C@H]1[C@H]([C@H](O)[C@H](O)CO)O[C@](OP(=O)([O-])OC[C@H]2O[C@@H](n3ccc(N)nc3=O)[C@H](O)[C@@H]2O)(C(=O)[O-])C[C@@H]1O
Right side:
- N-acetyl-alpha-neuraminyl-(2->6)-beta-D-galactosyl-(1->4)-beta-D-glucosyl-(1<->1)-ceramide [α-N-acetylneuraminyl-(2→6)-β-D-galactosyl-(1→4)-β-D-glucosylceramide(1−)]: CHEBI:60079; formula C42H72N2O21R, charge -1; SMILES *C(=O)N[C@@H](CO[C@@H]1O[C@H](CO)[C@@H](O[C@@H]2O[C@H](CO[C@]3(C(=O)[O-])C[C@H](O)[C@@H](NC(C)=O)[C@H]([C@H](O)[C@H](O)CO)O3)[C@H](O)[C@H](O)[C@H]2O)[C@H](O)[C@H]1O)[C@H](O)/C=C/CCCCCCCCCCCCC
- CMP [cytidine 5'-monophosphate(2−)]: CHEBI:60377; formula C9H12N3O8P, charge -2; SMILES Nc1ccn([C@@H]2O[C@H](COP(=O)([O-])[O-])[C@@H](O)[C@H]2O)c(=O)n1
- H(+) [hydron]: CHEBI:15378; formula H, charge 1; SMILES [H+]
Reaction SMILES (left to right): *C(=O)N[C@@H](CO[C@@H]1O[C@H](CO)[C@@H](O[C@@H]2O[C@H](CO)[C@H](O)[C@H](O)[C@H]2O)[C@H](O)[C@H]1O)[C@H](O)/C=C/CCCCCCCCCCCCC.[H][C@@]1([C@H](O)[C@H](O)CO)O[C@](OP(=O)([O-])OC[C@H]2O[C@@H](N3C=CC(N)=NC3=O)[C@H](O)[C@@H]2O)(C(=O)[O-])C[C@H](O)[C@H]1NC(C)=O>>*C(=O)N[C@@H](CO[C@@H]1O[C@H](CO)[C@@H](O[C@@H]2O[C@H](CO[C@]3(C(=O)[O-])C[C@H](O)[C@@H](NC(C)=O)[C@]([H])([C@H](O)[C@H](O)CO)O3)[C@H](O)[C@H](O)[C@H]2O)[C@H](O)[C@H]1O)[C@H](O)/C=C/CCCCCCCCCCCCC.NC1=NC(=O)N([C@@H]2O[C@H](COP(=O)([O-])[O-])[C@@H](O)[C@H]2O)C=C1.[H+]
Status: approved, chemically balanced.
Gene Ontology function: GO:0003835 beta-galactoside alpha-2,6-sialyltransferase activity
Cross-references: MetaCyc 2.4.99.11-RXN; KEGG R03489
Specific form of: a beta-D-galactoside + CMP-N-acetyl-beta-neuraminate = an N-acetyl-alpha-neuraminyl-(2->6)-beta-D-galactosyl derivative + CMP + H(+) (RHEA:52104)

Literature: PMID:2460092
